Candidate Homo sapiens genes, from OCR of the figure and alias matching: C3, MCL1, C5, MCI2, HAMP

Caption: Biochemical pathways of R. sphaeroides linking 3-hydroxypropionate assimilation to central carbon metabolism. Precursor metabolites are represented in boxes. (A) Metabolic scheme showing possible routes by which 3-hydroxypropionate can enter central carbon metabolism at both the level of acetyl-CoA via an oxidative path and at the level of succinyl-CoA via a reductive path. An oxidative path has not been demonstrated for R. sphaeroides, and acetyl-CoA may also be formed by pyruvate oxidation. Acetyl-CoA can be used directly for the synthesis of cell constituents, such as fatty acids, or could enter the ethylmalonyl-CoA pathway. (B and C) The series of chemical reactions catalyzed by enzymes specific to the ethylmalonyl-CoA pathway and the reductive 3-hydroxypropionate assimilatory pathway of R. sphaeroides 2.4.1. Abbreviations: AcuI, acrylyl-CoA reductase; Ccr, crotonyl-CoA carboxylase/reductase; Ecm, ethylmalonyl-CoA mutase; Epi, ethylmalonyl-CoA/methylmalonyl-CoA epimerase; Mcd, methylsuccinyl-CoA dehydrogenase; Mch, mesaconyl-CoA hydratase; Mcl1, (3S)-malyl-CoA/β-methylmalyl-CoA lyase; Mcl2, (3S)-malyl-CoA thioesterase; PHA, polyhydroxyalkanoates; CBB cycle, Calvin-Benson-Bassham cycle or reductive pentose phosphate pathway.
Paper: Barriers to 3-Hydroxypropionate-Dependent Growth of Rhodobacter sphaeroides by Distinct Disruptions of the Ethylmalonyl Coenzyme A Pathway. Steven J. Carlson, et al. J Bacteriol. 2019 Feb 15;201(4):e00556-18. PMC6351746, F1
Pathway figure: Biochemical pathways of R
